One subsystem of iIS312, a genome-scale metabolic model of Trypanosoma cruzi Dm28c: 24 reactions and 10 genes.

- Acetyl-ACP + H+ + Malonyl-[acyl-carrier protein] -> Acyl carrier protein + Acetoacetyl-ACP + CO2 in the mitochondria. 3-oxoacyl-[acyl-carrier-protein] synthase (C4:0 forming)(mitochondrial), encoded by TCDM_07176.
- Acetoacetyl-ACP + H+ + NADPH -> 3R 3 Hydroxybutanoyl acyl carrier protein + NADP+ in the mitochondria. (3R)-3-Hydroxybutanoyl-[acyl-carrier protein]:NADP+ oxidoreductase, encoded by TCDM_08980.
- 3R 3 Hydroxybutanoyl acyl carrier protein -> But 2 enoyl acyl carrier protein + H2O in the mitochondria. (3R)-3-Hydroxybutanoyl-[acyl-carrier-protein] hydro-lyase, encoded by TCDM_06812.
- Butyryl-ACP (n-C4:0ACP) + H+ + Malonyl-[acyl-carrier protein] -> 3 Oxohexanoyl acyl carrier protein + Acyl carrier protein + CO2 in the mitochondria. Butyryl-[acyl-carrier protein]:malonyl-[acyl-carrier-protein]C-acyltransferase (decarboxylating), encoded by TCDM_07176.
- 3 Oxohexanoyl acyl carrier protein + H+ + NADPH -> R 3 Hydroxyhexanoyl acp + NADP+ in the mitochondria. (3R)-3-Hydroxyhexanoyl-[acyl-carrier-protein]:NADP+ oxidoreductase, encoded by TCDM_08980.
- R 3 Hydroxyhexanoyl acp -> Trans Hex 2 enoyl acp + H2O in the mitochondria. (3R)-3-Hydroxybutanoyl-[acyl-carrier-protein] hydro-lyase, encoded by TCDM_06813.
- H+ + Hexanoyl-ACP (n-C6:0ACP) + Malonyl-[acyl-carrier protein] -> 3-oxooctanoyl-acp + Acyl carrier protein + CO2 in the mitochondria. Hexanoyl-[acyl-carrier protein]:malonyl-[acyl-carrier-protein] C-acyltransferase, encoded by TCDM_07176.
- 3-oxooctanoyl-acp + H+ + NADPH -> R-3-Hydroxyoctanoyl-acyl-carrier protein + NADP+ in the mitochondria. (3R)-3-Hydroxyoctanoyl-[acyl-carrier-protein]:NADP+ oxidoreductase, encoded by TCDM_08980.
- R-3-Hydroxyoctanoyl-acyl-carrier protein -> Trans Oct 2 enoyl acp + H2O in the mitochondria. ((3R)-3-Hydroxybutanoyl-[acyl-carrier-protein] hydro-lyase, encoded by TCDM_06814.
- H+ + Malonyl-[acyl-carrier protein] + Octodecanoyl-ACP -> 3 Oxodecanoyl acyl carrier protein + Acyl carrier protein + CO2 in the mitochondria. Octanoyl-[acyl-carrier protein]:malonyl-[acyl-carrier-protein]   C-acyltransferase (decarboxylating), encoded by TCDM_07176.
- 3 Oxodecanoyl acyl carrier protein + H+ + NADPH -> 3R 3 Hydroxydecanoyl acyl carrier protein + NADP+ in the mitochondria. (3R)-3-Hydroxydecanoyl-[acyl-carrier-protein]:NADP+ oxidoreductase, encoded by TCDM_08980.
- 3R 3 Hydroxydecanoyl acyl carrier protein -> Trans Dec 2 enoyl acyl carrier protein + H2O in the mitochondria. (3R)-3-Hydroxybutanoyl-[acyl-carrier-protein] hydro-lyase, encoded by TCDM_06815.
- Decanoyl acyl carrier protein + H+ + Malonyl-[acyl-carrier protein] -> 3-oxododecanoyl-acp + Acyl carrier protein + CO2 in the mitochondria. Decanoyl-[acyl-carrier protein]:malonyl-[acyl-carrier-protein] C-acyltransferase, encoded by TCDM_07176.
- 3-oxododecanoyl-acp + H+ + NADPH -> R 3 Hydroxydodecanoyl acyl carrier protein + NADP+ in the mitochondria. 3R)-3-Hydroxydodecanoyl-[acyl-carrier-protein]:NADP+ oxidoreductase, encoded by TCDM_08980.
- R 3 Hydroxydodecanoyl acyl carrier protein -> Trans Dodec 2 enoyl acyl carrier protein + H2O in the mitochondria. (3R)-3-Hydroxybutanoyl-[acyl-carrier-protein] hydro-lyase, encoded by TCDM_06816.
- Dodecanoyl-ACP (n-C12:0ACP) + H+ + Malonyl-[acyl-carrier protein] -> 3 Oxotetradecanoyl acyl carrier protein + Acyl carrier protein + CO2 in the mitochondria. Dodecanoyl-[acyl-carrier-protein]:malonyl-[acyl-carrier-protein]  C-acyltransferase, encoded by TCDM_07176.
- 3 Oxotetradecanoyl acyl carrier protein + H+ + NADPH -> 3R 3 Hydroxytetradecanoyl acyl carrier protein + NADP+ in the mitochondria. 3R)-3-Hydroxytetradecanoyl-[acyl-carrier-protein]:NADP+ oxidoreductase, encoded by TCDM_08980.
- 3R 3 Hydroxytetradecanoyl acyl carrier protein -> H2O + Cis-tetradec-7-enoyl-[acyl-carrier protein] (n-C14:1) in the mitochondria. (3R)-3-Hydroxypalmitoyl-[acyl-carrier-protein] hydro-lyase, encoded by TCDM_06817.
- H+ + Malonyl-[acyl-carrier protein] + Myristoyl-ACP (n-C14:0ACP) -> 3-oxohexadecanoyl-acp + Acyl carrier protein + CO2 in the mitochondria. Tetradecanoyl-[acyl-carrier-protein]:malonyl-[acyl-carrier-protein]  C-acyltransferase, encoded by TCDM_07176.
- 3-oxohexadecanoyl-acp + H+ + NADPH -> R-3-hydroxypalmitoyl-acyl-carrierprotein- + NADP+ in the mitochondria. (3R)-3-Hydroxypalmitoyl-[acyl-carrier-protein]:NADP+ oxidoreductase, encoded by TCDM_08980.
- R-3-hydroxypalmitoyl-acyl-carrierprotein- -> H2O + Cis-hexadec-9-enoyl-[acyl-carrier protein] (n-C16:1) in the mitochondria. (3R)-3-Hydroxypalmitoyl-[acyl-carrier-protein] hydro-lyase, encoded by TCDM_06818.
- H+ + Malonyl-[acyl-carrier protein] + Palmitoyl-ACP (n-C16:0ACP) -> 3 Oxooctadecanoyl acp + Acyl carrier protein + CO2 in the mitochondria. Hexadecanoyl-[acyl-carrier-protein]:malonyl-[acyl-carrier-protein]  C-acyltransferase, encoded by TCDM_07176.
- 3 Oxooctadecanoyl acp + H+ + NADPH -> 3R 3 Hydroxyoctadecanoyl acyl carrier protein + NADP+ in the mitochondria. (3R)-3-Hydroxyoctadecanoyl-[acyl-carrier-protein]:NADP+ oxidoreductase, encoded by TCDM_08980.
- 3R 3 Hydroxyoctadecanoyl acyl carrier protein -> Trans Octadec 2 enoyl acyl carrier protein + H2O in the mitochondria. (3R)-3-Hydroxyoctadecanoyl-[acyl-carrier-protein] hydro-lyase, encoded by TCDM_06819.

Genes: TCDM_06812, TCDM_06813, TCDM_06814, TCDM_06815, TCDM_06816, TCDM_06817, TCDM_06818, TCDM_06819, TCDM_07176, TCDM_08980

Subsystem: *Fatty Acid Biosynthesis